Glutathione amide disulfide (cpd20938) in ModelSEED biochemistry

formula C20H34N8O10S2, charge 0, mass 610.0; SMILES NC(=O)CNC(=O)[C@H](CSSC[C@H](NC(=O)CC[C@H]([NH3+])C(=O)[O-])C(=O)NCC(N)=O)NC(=O)CC[C@H]([NH3+])C(=O)[O-]; InChIKey GHAQVXIUYDMOEB-BJDJZHNGSA-N

Synonyms: (2S,2'S)-5,5'-[disulfanediylbis({(2R)-3-[(2-amino-2-oxoethyl)amino]-3-oxopropane-1,2-diyl}imino)]bis(2-azaniumyl-5-oxopentanoate); GASSGA; N-[(4S)-4-azaniumyl-4-carboxylatobutanoyl]-L-cysteinylglycinamidedisulfide; glutathione amide disulfide dizwitterion

KEGG C19690; MetaCyc CPD-6402; ChEBI 59896

Formed in:
- NAD + 2 Glutathione amide <=> NADH + H+ + Glutathione amide disulfide (rxn16405, EC 1.8.1.16)
- H2O2 + 2 Glutathione amide => 2 H2O + Glutathione amide disulfide (rxn16407, EC 1.11.1.17)